Pyridoxal 5'-phosphate salvage in Myxococcus xanthus (strain DK1622)

Class: Cofactor metabolism

Sub-pathway: pyridoxal 5'-phosphate from pyridoxamine 5'-phosphate
Step 1 of 1: Pyridoxine/pyridoxamine 5'-phosphate oxidase, gene pdxH (MXAN_1295), UniProt Q1DCS1, EC 1.4.3.5
  pyridoxamine 5'-phosphate + O2 + H2O = pyridoxal 5'-phosphate + H2O2 + NH4(+) [RHEA:15817]
  pyridoxine 5'-phosphate + O2 = pyridoxal 5'-phosphate + H2O2 [RHEA:15149]
  Cofactors: FMN
  Evidence for the pathway: by sequence model

Sub-pathway: pyridoxal 5'-phosphate from pyridoxine 5'-phosphate
Step 1 of 1: Pyridoxine/pyridoxamine 5'-phosphate oxidase, gene pdxH (MXAN_1295), UniProt Q1DCS1, EC 1.4.3.5
  pyridoxamine 5'-phosphate + O2 + H2O = pyridoxal 5'-phosphate + H2O2 + NH4(+) [RHEA:15817]
  pyridoxine 5'-phosphate + O2 = pyridoxal 5'-phosphate + H2O2 [RHEA:15149]
  Cofactors: FMN
  Function: Catalyzes the oxidation of either pyridoxine 5'-phosphate (PNP) or pyridoxamine 5'-phosphate (PMP) into pyridoxal 5'-phosphate (PLP).
  Evidence for the pathway: by sequence model
